Pathway figure: Insulin receptor substance-1 modulating PI3K/Akt insulin signaling pathway in Alzheimer’s disease
Paper: Role of insulin receptor substance-1 modulating PI3K/Akt insulin signaling pathway in Alzheimer’s disease. Mingcui Zheng, et al. 3 Biotech. 2021 Apr;11(4):179. PMC7981362, F1
Possible Homo sapiens genes, matched automatically to the figure's text: IRS1, IDE, MTOR

Caption: Schematic representation of the shared mechanisms between AD and T2DM. IR could stimulate amyloid deposition by reducing the degradation of Aβ by IDE and clearance of Aβ by impairing BBB. Furthermore, IR makes insulin signaling pathway conduction abnormal, leading to PI3K/Akt signaling pathway and its downstream molecules dysfunction. The impaired insulin signaling pathway elicits oxidative stress, energy metabolism dysfunction, neuroinflammation, mitochondrial dysfunction, autophagy dysfunction, and neuronal death ultimately, all of which promote cognitive impairment in AD. AD Alzheimer’s disease, T2DM Type 2 diabetes mellitus, IR Insulin resistance, Aβ amyloid-β peptide, IDE insulin-degrading enzyme, BBB blood–brain barrier
